Reaction: L-threonine (MNXM142) [side 1] + H(+) (MNXM1) [side 1] + ADP (MNXM40333) [side 1] + phosphate (MNXM9) [side 1] = L-threonine (MNXM142) [side 2] + ATP (MNXM3) [side 1] + H2O (WATER) [side 1]
Mass and charge balanced. Transport between compartments.

The same reaction in each source database:
- BiGG: ADP C10H12N5O10P2 [cytosol] + H+ [cytosol] + Phosphate [cytosol] + L-Threonine [cytosol] = ATP C10H12N5O13P3 [cytosol] + H2O H2O [cytosol] + L-Threonine [extracellular]
- BiGG: ADP C10H12N5O10P2 [cytosol] + H+ [cytosol] + Phosphate [cytosol] + L-Threonine [cytosol] = ATP C10H12N5O13P3 [cytosol] + H2O H2O [cytosol] + L-Threonine [periplasm]
- ModelSEED: H2O [inside] + ATP [inside] + L-Threonine [outside] = ADP [inside] + Phosphate [inside] + H+ [inside] + L-Threonine [inside]

Names: L-threonine transport via ABC system; L-threonine transport via ABC system (periplasm); ATP phosphohydrolase (polar-amino-acid-importing); 3.6.3.21-RXN.ce.metaexp.THR_THR; L-Threonine-ABC transport; histidine permease; polar-amino-acid-transporting ATPase; THRabcpp
EC numbers: 3.6.3.21 (Transferred entry: 7.4.2.1)
Source identifiers: BiGG THRabc, BiGG THRabcpp, ModelSEED rxn05169, ModelSEED rxn09301
MetaNetX MNXR104849
